Organism: Homo sapiens
Category: Metabolite Pathway / Metabolic

Compounds and other labels in the diagram
Amino acids; Antigen; Protein

Pathway: Bordetella pertussis fimbriae 2/3 antigen Drug Metabolism (SMP0128630)